EC 1.2.7.1: pyruvate synthase

Other names: 2-oxobutyrate-ferredoxin oxidoreductase; 2-oxobutyrate synthase; alpha-ketobutyrate-ferredoxin oxidoreductase; alpha-ketobutyrate synthase; pyruvate oxidoreductase; pyruvate synthetase; pyruvic-ferredoxin oxidoreductase
Class: Oxidoreductases (EC 1.-.-.-) > Acting on the aldehyde or oxo group of donors (EC 1.2.-.-) > With an iron-sulfur protein as acceptor (EC 1.2.7.-)
Reaction catalysed:
- 2 oxidized [2Fe-2S]-[ferredoxin] + pyruvate + CoA = 2 reduced [2Fe-2S]-[ferredoxin] + acetyl-CoA + CO2 + H(+)
Rhea reactions: 2 oxidized [2Fe-2S]-[ferredoxin] + pyruvate + CoA = 2 reduced [2Fe-2S]-[ferredoxin] + acetyl-CoA + CO2 + H(+) (RHEA:12765); 2-oxobutanoate + 2 oxidized [2Fe-2S]-[ferredoxin] + CoA = propanoyl-CoA + 2 reduced [2Fe-2S]-[ferredoxin] + CO2 + H(+) (RHEA:32135)
Comments:
- Contains thiamine diphosphate and [4Fe-4S] clusters.
- The enzyme, common in bacteria, archaea, and some algae, catalyzes the reversible decarboxylation of pyruvate with the formation of acetyl-CoA.
- Enzymes from different organisms catalyze the reaction in different directions depending on their metabolic needs.
- The enzyme also decarboxylates 2-oxobutanoate with lower efficiency, but shows no activity with 2-oxoglutarate.
- In some organisms ferredoxin may be replaced by the flavin mononucleotide (FMN)-containing flavodoxin under conditions of low iron and high oxygen (cf. EC 1.2.8.1).
- This enzyme is a member of the 2-oxoacid oxidoreductases, a family of enzymes that oxidatively decarboxylate different 2-oxoacids to form their CoA derivatives, and are differentiated based on their substrate specificity.
- For examples of other members of this family, see EC 1.2.7.3 and EC 1.2.7.7.
Cofactors recorded on its proteins: [4Fe-4S] cluster (10), thiamine diphosphate (2), Mg(2+) (2)

Swiss-Prot proteins (29 in 13 organisms):
- Desulfocurvibacter africanus (Desulfovibrio africanus): por (P94692)
- Methanocaldococcus jannaschii (strain ATCC 43067 / DSM 2661 / JAL-1 / JCM 10045 / NBRC 100440) (Methanococcus jannaschii): porA (Q57715), porB (Q57714), porC (Q57717)
- Methanosarcina barkeri (strain Fusaro / DSM 804): porA (P80521), porB (P80522), porC (P80523)
- Methanothermobacter marburgensis (strain ATCC BAA-927 / DSM 2133 / JCM 14651 / NBRC 100331 / OCM 82 / Marburg) (Methanobacterium thermoautotrophicum): porA (P80900), porB (P80901), porC (P80902)
- Methanothermobacter thermautotrophicus (strain ATCC 29096 / DSM 1053 / JCM 10044 / NBRC 100330 / Delta H) (Methanobacterium thermoautotrophicum): porA (P56810), porB (O27771), porC (O27772)
- Moorella thermoacetica (strain ATCC 39073 / JCM 9320): Moth_0064 (Q2RMD6)
- Pyrococcus abyssi (strain GE5 / Orsay): porA (Q9UYZ4), porB (Q9UYZ5), porG (Q9UYY9)
- Pyrococcus endeavori: porG (P84819)
- Pyrococcus furiosus (strain ATCC 43587 / DSM 3638 / JCM 8422 / Vc1): porA (Q51804), porB (Q51805), porG (Q51799)
- Pyrococcus horikoshii (strain ATCC 700860 / DSM 12428 / JCM 9974 / NBRC 100139 / OT-3): porA (O73986), porB (O58417), porG (O58411)
- Thermococcus kodakarensis (strain ATCC BAA-918 / JCM 12380 / KOD1) (Pyrococcus kodakaraensis (strain KOD1)): porG (Q5JIK2)
- Thermococcus litoralis (strain ATCC 51850 / DSM 5473 / JCM 8560 / NS-C): porG (P84820)
- Thermotoga maritima (strain ATCC 43589 / DSM 3109 / JCM 10099 / NBRC 100826 / MSB8): porA (O05651), porB (Q56317), porC (O05650)
